eckol
Homo sapiens, Comparative Toxicogenomics Database, MeSH C060311

Eckol results in decreased expression of protein:
- CTNNB1, CYBB, MSI1, NES, PROM1, SOX2 (PMID 21514314)

Eckol results in increased phosphorylation of protein:
- FOXO3 (PMID 24700636)

Eckol results in decreased activity of protein:
- RAF1 (PMID 21514314)

Eckol results in increased expression of mRNA:
- SOD2 (PMID 24700636)

Eckol results in increased expression of protein:
- SOD2 (PMID 24700636)

Interactions in context:
- eckol results in decreased phosphorylation of and results in decreased activity of AKT1 protein (PMID 21514314)
- [eckol co-treated with Temozolomide] results in increased cleavage of CASP8 protein (PMID 21514314)
- FOXO3 mutant form inhibits the reaction [eckol results in increased expression of SOD2 protein] (PMID 24700636)
- eckol results in decreased phosphorylation of and results in decreased activity of MAPK1 protein (PMID 21514314)
- eckol results in decreased phosphorylation of and results in decreased activity of MAPK3 protein (PMID 21514314)
- eckol inhibits the reaction [Hydrogen Peroxide results in decreased expression of and results in decreased activity of SOD2 protein] (PMID 24700636)

Effects on cell and tissue processes:
- eckol inhibits the reaction [Hydrogen Peroxide results in decreased ATP biosynthetic process], in HeLa Cells (PMID 24700636)
- Ditiocarb inhibits the reaction [eckol inhibits the reaction [Hydrogen Peroxide results in decreased cell population proliferation]], in HeLa Cells (PMID 24700636)
- eckol inhibits the reaction [Hydrogen Peroxide results in decreased cell population proliferation], in HeLa Cells (PMID 24700636)
- SOD2 mutant form inhibits the reaction [eckol inhibits the reaction [Hydrogen Peroxide results in decreased cell population proliferation]], in HeLa Cells (PMID 24700636)
- eckol inhibits the reaction [Hydrogen Peroxide results in increased reactive oxygen species metabolic process], in HeLa Cells, Mitochondria (PMID 24700636)
- eckol inhibits the reaction [Hydrogen Peroxide results in decreased succinate dehydrogenase activity], in HeLa Cells (PMID 24700636)
